msi1b (ZFIN:ZDB-GENE-050320-86)
GO-CAM causal activity model. Organism: Danio rerio.

Annotated activities:
- msi1b acts causally upstream of or within central nervous system development [PMID 22429745]